Notch signaling in astrocytes mediates their morphological response to an inflammatory challenge
Notch signaling in astrocytes mediates their morphological response to an inflammatory challenge. Estefania Acaz-Fonseca, et al. Cell Death Discov. 2019;5:85. PMC6447583, F8

a Inflammatory conditions in primary astrocytes: LPS activates NFκB that promotes the expression of (1) molecules that generate inflammation and (2) the Notch ligand Jag-1 that reduces Notch activity and consequently induce a reactive morphology in astrocytes. b Anti-inflammatory conditions in primary astrocytes: IGF-1 produces an increase of Notch activity by: (1) activating MAPK signaling pathway and (2) reducing Jag-1 NFκB-dependent expression. Both IGF-1 effects drive to enhance Hes-5 expression and result in a resting morphology in astrocytes

Automatic matches of the figure's words to Homo sapiens gene names (unchecked): IGF1, JAG1, HES5
